Caption: Proposed model for biofilm transcriptional regulation of pagP expression. The Rcs system is a two-component signal transduction system that responds to various environmental signals. (Pathway a) Proteins (RcsA, RcsC, RcsD, and RcsF) involved in phosphorylation and dephosphorylation of response regulator RcsB are not required for pagP biofilm induction. (Pathway b) RcsB regulation is also independent of MatA, BglJ, and DctR, known to interact with the nonphosphorylated form of RcsB. (Pathway c) In response to ionic stress, RcsB and GadE could form a complex positively regulating pagP expression in a manner at least partially independent of the anti-H-NS factor SlyA. (Pathway d) This countersilencing mechanism leads to pagP biofilm induction, as well as to an increased level of lipid A palmitoylation, and could potentially lead to expression of additional biofilm-regulated genes.
Paper: Increased Osmolarity in Biofilm Triggers RcsB-Dependent Lipid A Palmitoylation in Escherichia coli. Magdalena Szczesny, et al. mBio. 2018 Jul-Aug;9(4):e01415-18. PMC6106083, F7
Pathway figure: Proposed model for biofilm transcriptional regulation of pagP expression
